Reaction: NADH (MNXM10) + H(+) (MNXM1) + dimethyl sulfide (MNXM444) + O2 (MNXM735438) = dimethyl sulfoxide (MNXM745) + NAD(+) (MNXM8) + H2O (WATER)
Mass and charge balanced.
Compounds:
- NADH (MNXM10; chebi:57945), C21H27N7O14P2, charge -2, SMILES NC(=O)C1=CN([C@@H]2O[C@H](COP(=O)([O-])OP(=O)([O-])OC[C@H]3O[C@@H](N4C=NC5=C4N=CN=C5N)[C@H](O)[C@@H]3O)[C@@H](O)[C@H]2O)C=CC1
- H(+) (MNXM1; mnx:PROTON), H, charge 1, SMILES [H+]
- dimethyl sulfide (MNXM444; chebi:17437), C2H6S, charge 0, SMILES CSC
- O2 (MNXM735438; chebi:15379), O2, charge 0, SMILES O=O
- dimethyl sulfoxide (MNXM745; chebi:28262), C2H6OS, charge 0, SMILES CS(C)=O
- NAD(+) (MNXM8; chebi:57540), C21H26N7O14P2, charge -1, SMILES NC(=O)C1=CC=C[N+]([C@@H]2O[C@H](COP(=O)([O-])OP(=O)([O-])OC[C@H]3O[C@@H](N4C=NC5=C4N=CN=C5N)[C@H](O)[C@@H]3O)[C@@H](O)[C@H]2O)=C1
- H2O (WATER; mnx:WATER), H2O, charge 0, SMILES [H]O[H]

The same reaction in each source database:
- KEGG: Dimethyl sulfide + NADH + H+ + Oxygen <=> Dimethyl sulfoxide + NAD+ + H2O
- MetaCyc: dimethyl sulfide + dioxygen + NADH + H+ => dimethyl sulfoxide + H2O + NAD+
- Rhea: dimethyl sulfide + NADH + O2 + H(+) = dimethyl sulfoxide + NAD(+) + H2O

Names: dimethyl sulfide,NADH:oxygen oxidoreductase (S-oxidizing); assimilatory dimethylsulfide S-monooxygenase
EC numbers: 1.14.13.245 (assimilatory dimethylsulfide S-monooxygenase)
Source identifiers: KEGG R12319, MetaCyc RXN-20073, Rhea 57960
MetaNetX MNXR171012
